Synergistic effect of nano-selenium and metformin on type 2 diabetic rat model: Diabetic complications alleviation through insulin sensitivity, oxidative mediators and inflammatory markers
Synergistic effect of nano-selenium and metformin on type 2 diabetic rat model: Diabetic complications alleviation through insulin sensitivity, oxidative mediators and inflammatory markers. Shaymaa A. Abdulmalek, et al. PLoS One. 2019;14(8):e0220779. PMC6707613, F9

They promote the activation of insulin signaling molecules IRS1/AKT/GSK-3β. In addition, they enhance the cellular function via AMPK activation. They alleviate diabetic complications by inhibition of stressful stimuli and improve antioxidant capacity. They improve glucose, insulin homeostasis, and lipid metabolism. They exert their anti-inflammatory efficiencies by interrupting the ROS mediated inflammation and down-regulate all inflammatory mediators. (↑): Up-regulated targets; (↓) Down-regulated targets.

Automatic matches of the figure's words to Homo sapiens gene names (unchecked): IRS1, CAT, TNF
